Organism: Mus musculus
Source: miRTarBase
Content: experimentally tested microRNA to target interactions; genes are those of the organism named

Weak evidence from HITS-CLIP聽, PMID 24038734 (1):
- Slc35e2 (solute carrier family 35, member E2)

microRNA: hsa-miR-4283
